aftphb (ZFIN:ZDB-GENE-060503-388)
GO-CAM causal activity model. Organism: Danio rerio.

Annotated activities:
- aftphb acts causally upstream of or within cilium movement [mutant phenotype: PMID 25139857]
Other statements:
- aftphb (located in cytoplasm) [direct assay: PMID 25139857]